map2k4b (ZFIN:ZDB-GENE-080721-13)
GO-CAM causal activity model. Organism: Danio rerio.

Annotated activities:
- map2k4b acts causally upstream of or within convergent extension involved in gastrulation [mutant phenotype: PMID 20564202]